Candidate Homo sapiens genes, from OCR of the figure and alias matching: PRKAR1A, PRKAR2A, PRKACG, MAPT, PRKACA, RHOA, PRKACB, CREB3L2, RHOD, CREB3L3, CREB3L1, MAPK11, PRKAR1B, MAPK9, MAPK10, MAPK8, CREB5, MAPK14, ATF1, ROCK1, PRKAR2B, CREB3L4, LPA, CREM, MAPK13, GSK3B, ROCK2, CREB3, MAPK1, CREB1, ATF2, MAPK12, MAPK3

Caption: A proposed model for the tau signaling cascade in LPA induced neurite retraction in differentiated Neuro2a cells. LPA increased tau phosphorylation, which was followed by activation of the GSK-3β signaling pathway. The activated GSK-3β and PKA signaling pathway mediated the hyperphosphorylation of tau, which subsequently resulted in differentiated Neuro2a cell neurite retraction.
Paper: Lysophosphatidic Acid Induces Neurite Retraction in Differentiated Neuroblastoma Cells via GSK-3β Activation. Yuanjie Sun, et al. Mol Cells. 2011 May 31;31(5):483-489. PMC3887612, Fig. 5
Pathway figure: Tau signaling cascade in LPA induced neurite retraction in differentiated Neuro2a cells
